Relations of Homo sapiens UBR1 in Comparative Toxicogenomics Database, through Pathway Commons
Pathway Commons computed the links between genes from records about chemicals. Many just mean that two genes share a chemical or a treatment in the cited papers.

UBR1 has its expression controlled by INS [PMID 28628672].
UBR1 is affected by (-)-epigallocatechin 3-gallate [PMID 22079256]; 3-isobutyl-1-methyl-7H-xanthine [PMID 28628672]; Aflatoxin B2 alpha [PMID 30157460]; FR900359 [PMID 37730182]; Lactic Acid [PMID 30851411]; Resveratrol [PMID 23557933]; acrylamide [PMID 32763439]; aflatoxin B1 [PMID 19770486, 21641981]; benzo[a]pyrene [PMID 21871943, 27901495, 30157460]; benzo[a]pyrene diol epoxide I [PMID 19150397]; benzo[e]pyrene [PMID 30157460]; bisphenol A [PMID 28628672]; caffeine [PMID 35688186]; chromium(6+) [PMID 30690063]; dexamethasone [PMID 28628672]; dicrotophos [PMID 28302478]; doxorubicin [PMID 29803840]; hydrogen peroxide [PMID 20044591]; indometacin [PMID 28628672]; ivermectin [PMID 32959892]; methapyrilene [PMID 30157460]; methyl methanesulfonate [PMID 23649840]; nickel atom [PMID 25583101]; paracetamol [PMID 21420995, 33387578]; potassium chromate [PMID 22079256, 22714537].
UBR1 is affected by ribonucleotide; sodium arsenite [PMID 20886546]; thimerosal [PMID 27188386]; trichostatin A [PMID 24935251].